Published model iJS747: Membrane Lipid Metabolism
Organism: Geobacter sulfurreducens PCA
1 reaction and 4 genes.
The model file names no subsystems; reactions are grouped by the subsystem or pathway that their identifiers have in BiGG, VMH, KEGG or MetaCyc, so a group may be only a fragment of its pathway.

1. acetyl-CoA carboxylase, EC 6.4.1.2
   accoa + atp + hco3 → adp + h + malcoa + pi  (cytoplasm)
   Genes: GSU2020 or GSU2019 or (GSU1402 and GSU2370)

Genes: GSU2020, GSU2019, GSU1402, GSU2370